Glycan: ALeb glycolipid
KEGG glycan G00043
Also called: (Gal)2 (GalNAc)1 (Glc)1 (GlcNAc)1 (LFuc)2 (Cer)1

Properties:
Mass: 1185.1 (Cer)
Composition: (Gal)2 (GalNAc)1 (Glc)1 (GlcNAc)1 (LFuc)2 (Cer)1

Pathways:
Glycosphingolipid biosynthesis - lacto and neolacto series (map00601)
Metabolic pathways (map01100)

Networks:
Blood group carbohydrate antigen biosynthesis (nt06035)

Classification:
Lipids > SP  Sphingolipids > SP05 Neutral glycosphingolipids > SP0504 Galbeta1-3GlcNAcbeta1-3Galbeta1-4Glc- (Lacto series)
Blood groups and carbohydrate antigens [br08110.html] > Lewis blood group
Glycan epitopes [br08111.html]

Comment:
Same as: C22480

References:
Larson G et al. Degradation of human intestinal glycosphingolipids by extracellular glycosidases from mucin-degrading bacteria of the human fecal flora. J Biol Chem 263:10790-8 (1988) PMID:3392043
